CLTA (clathrin, light chain A)
Signalling relations curated in SPIKE. Organism: Homo sapiens.

- Interacts with: HIP1 (Y2H) [PMID 15533940]; CFTR (Y2H) [PMID 17145710]; HSPA8 (IP) [PMID 16189514]; MAP1LC3B [PMID 20562859]; MAP1LC3A [PMID 20562859]; EGFR (Y2H) [PMID 17145710]